MNXR190998: Fatty-acid-CoA ligase (decanoate transport via vectoral Co-A coupling)

Reaction: PMF (MNXM01) [side 1] + decanoate (MNXM1043) [side 1] + ATP (MNXM3) [side 2] + CoA (MNXM727276) [side 2] = PMF (MNXM01) [side 2] + decanoyl-CoA (MNXM1092836) [side 2] + diphosphate (MNXM11) [side 2] + AMP (MNXM728294) [side 2]
Mass and charge balanced. Transport between compartments.
Compounds:
- PMF (MNXM01; mnx:PMF), H, charge 1, SMILES [H+]
- decanoate (MNXM1043; chebi:27689), C10H19O2, charge -1, SMILES CCCCCCCCCC(=O)[O-]
- ATP (MNXM3; chebi:30616), C10H12N5O13P3, charge -4, SMILES NC1=NC=NC2=C1N=CN2[C@@H]1O[C@H](COP(=O)([O-])OP(=O)([O-])OP(=O)([O-])[O-])[C@@H](O)[C@H]1O
- CoA (MNXM727276; chebi:57287), C21H32N7O16P3S, charge -4, SMILES CC(C)(COP(=O)([O-])OP(=O)([O-])OC[C@H]1O[C@@H](N2C=NC3=C2N=CN=C3N)[C@H](O)[C@@H]1OP(=O)([O-])[O-])[C@@H](O)C(=O)NCCC(=O)NCCS
- decanoyl-CoA (MNXM1092836; chebi:61430), C31H50N7O17P3S, charge -4, SMILES CCCCCCCCCC(=O)SCCNC(=O)CCNC(=O)[C@H](O)C(C)(C)COP(=O)([O-])OP(=O)([O-])OC[C@H]1O[C@@H](N2C=NC3=C2N=CN=C3N)[C@H](O)[C@@H]1OP(=O)([O-])[O-]
- diphosphate (MNXM11; chebi:33019), HO7P2, charge -3, SMILES [H]OP(=O)([O-])OP(=O)([O-])[O-]
- AMP (MNXM728294; chebi:456215), C10H12N5O7P, charge -2, SMILES NC1=NC=NC2=C1N=CN2[C@@H]1O[C@H](COP(=O)([O-])[O-])[C@@H](O)[C@H]1O

The same reaction in each source database:
- BiGG FACOAL100t2pp (Fatty-acid-CoA ligase (decanoate transport via vectoral Co-A coupling)): AMP C10H12N5O7P [cytosol] + Decanoyl-CoA (n-C10:0CoA) [cytosol] + H+ [cytosol] + Diphosphate [cytosol] = ATP C10H12N5O13P3 [cytosol] + Coenzyme A [cytosol] + Decanoate (n-C10:0) [periplasm] + H+ [periplasm]
- Rhea 51820: decanoate(out) + ATP(in) + CoA(in) + H(+)(out) = decanoyl-CoA(in) + AMP(in) + diphosphate(in) + H(+)(in)
